Biosynthesis of secondary metabolites (SABIO-RK pathway) (part 4 of 7)

554. Pyruvate + NAD+ + Coenzyme A <-> NADH + H+ + CO2 + Acetyl-CoA
   dihydrolipoyl dehydrogenase (EC 1.2.4.2 2.3.1.61 1.8.1.4): Azotobacter vinelandii P18925, sucA (P20707), sucB (P20708)
   dihydrolipoyl dehydrogenase (EC 1.2.4.1 2.3.1.12 1.8.1.4): Bos taurus DLD (F1N206); Corynebacterium glutamicum; Enterococcus faecalis lpdA (Q835M1), aceF (Q835M2), pdhB (Q835M3), pdhA (Q835M4); Escherichia coli aceF (P06959), lpdA (P0A9P0), aceE (P0AFG8); Homo sapiens; Lactococcus lactis subsp. lactis; Mycobacterium tuberculosis lpdC (P9WHH9), dlaT (P9WIS7), aceE (P9WIS9); Solanum tuberosum; Sus scrofa DLD (P09623), PDHA1 (P29804)
   pyruvate dehydrogenase (acetyl-transferring) (EC 1.2.4.1): Escherichia coli aceE (P0AFG8); Homo sapiens PDHA1 (P08559), PDHB (P11177); Mycobacterium bovis; Mycobacterium smegmatis; Mycobacterium tuberculosis; Pisum sativum P52902, P52904; Scheffersomyces stipitis; Solanum tuberosum P52903, P81419
   dihydrolipoyllysine-residue (2-methylpropanoyl)transferase (EC 1.2.4.4 2.3.1.168): Bos taurus BCKDHA (P11178), DBT (P11181), BCKDHB (P21839); Oryctolagus cuniculus
   dihydrolipoyl dehydrogenase (EC 1.2.4.4 2.3.1.168 1.8.1.4): Homo sapiens; Rattus norvegicus Bckdha (P11960), Bckdhb (P35738), Dld (Q6P6R2), Dbt (Q99PU6)
   inhibitors (-): 3-Methyl-2-oxopentanoate; Thiamine 2-thiazolone diphosphate; Thiamine 2-thiothiazolone diphosphate; alpha-Ketovaline
   cofactors: Ca2+; Mg2+; Thiamine diphosphate
555. D-Glyceraldehyde 3-phosphate + Pyruvate <-> CO2 + 1-Deoxy-D-xylulose 5-phosphate
   1-deoxy-D-xylulose-5-phosphate synthase (EC 2.2.1.7): Escherichia coli dxs (P77488)
   inhibitors (-): 3-Fluoropyruvate; D-Glyceraldehyde; Methylacetylphosphonate
   cofactors: Thiamine diphosphate
556. Pyruvate + 4-Hydroxybenzoate <-> Chorismate
   chorismate lyase (EC 4.1.3.40): Escherichia coli ubiC (P26602)
   inhibitors (-): 3-(Carboxymethylaminomethyl)-4-hydroxybenzoate; 4-Hydroxybenzaldehyde; Vanillate
557. (S)-2,3-Epoxysqualene <-> Lanosterol
   lanosterol synthase (EC 5.4.99.7): Bos taurus LSS (P84466); Mus musculus Lss (Q8BLN5); Rattus norvegicus Lss (P48450); Saccharomyces cerevisiae ERG7 (P38604)
   inhibitors (-): 2-Aza-2,3-dihydrosqualene; 2-Aza-2,3-dihydrosqualene N-oxide; Bis-N,N-diethylazasqualane; N,N,N-Bis-diethylmethylsqualane; N,N,N-Bis-diethylmethylsqualene; N,N,N-Trimethylazasqualene; N,N-Diethylazasqualane; N,N-Diethylazasqualane N-bis-oxide; N,N-Diethylazasqualane N-oxide; N,N-Diethylazasqualene; N,N-Diethylazasqualene N-bis-oxide; N,N-Diethylazasqualene N-oxide; N,N-Diethyldodecylamine; N,N-Diethyldodecylamine oxide; N,N-Dimethyl-N-(4-methylenebenzophenonyl)amine; N,N-Dimethylazasqualane; N,N-Dimethylazasqualane N-oxide; N,N-Dimethylazasqualene; N,N-Dimethylazasqualene N-oxide; N-(2-Methylenebenzophenonyl)pyridinium bromide; N-(3-Methylenebenzophenonyl)pyridinium bromide; N-(4-Methylenebenzophenonyl)pyridinium bromide; N-methyloxaziridine; Ro48-8071; Squalene N-methylamide; Squalene N-methylimine; Squalene aminalic hydroperoxide; Squalenoid vinyl ether; bis-N,N-Diethylazasqualene; bis-N,N-Diethylazasqualene N-oxide
558. (S)-2,3-Epoxysqualene <-> beta-Amyrin
559. (S)-2,3-Epoxysqualene <-> Cycloartenol
560. (S)-2,3-Epoxysqualene <-> Lupeol
561. L-Cysteine + Cyanide <-> Hydrogen sulfide + 3-Cyano-L-alanine
   cysteine synthase (EC 2.5.1.47): Caenorhabditis elegans cysl-3 (O01592), cysl-2 (O45679), cysl-1 (Q93244)
   L-3-cyanoalanine synthase (EC 4.4.1.9): Spinacia oleracea CYSK (P32260), Q00834, CYSC (Q43153)
   cofactors: Pyridoxal phosphate
562. L-Cysteine + Cyanide <-> 3-Cyano-L-alanine + Sulfide
   L-3-cyanoalanine synthase (EC 4.4.1.9): Arabidopsis thaliana CYSC1 (Q9S757); Solanum tuberosum PCAS-1 (Q76MX2), PCS-2-1 (Q9FS26), PCS-1 (Q9FS27); Spinacia oleracea CYSK (P32260), Q00834, CYSC (Q43153)
   cofactors: Pyridoxal phosphate
563. Antheraxanthin <-> Capsanthin
564. 5 Isopentenyl diphosphate + trans,trans-Farnesyl diphosphate <-> 5 Diphosphate + all-trans-Octaprenyl diphosphate
   all-trans-octaprenyl-diphosphate synthase (EC 2.5.1.90): Escherichia coli ispB (P0AD57)
565. Isopentenyl diphosphate + trans,trans-Farnesyl diphosphate <-> Diphosphate + Geranylgeranyl diphosphate
   geranylgeranyl diphosphate synthase (EC 2.5.1.29): Geobacillus stearothermophilus Q08291; Homo sapiens GGPS1 (O95749); Saccharomyces cerevisiae BTS1 (Q12051); Thermococcus kodakaraensis
   inhibitors (-): BPH-364; BPH-608; BPH-628; BPH-629; BPH-675; BPH-676; Minodronate; Zoledronate
566. Isopentenyl diphosphate <-> Dimethylallyl diphosphate
   isopentenyl-diphosphate Delta-isomerase (EC 5.3.3.2): Cinchona robusta; Escherichia coli idi (Q46822); Homo sapiens IDI1 (Q13907), IDI2 (Q9BXS1); Staphylococcus aureus fni (P58052); Streptomyces sp. fni (Q9KWG2); Sulfolobus shibatae fni (P61615)
   inhibitors (-): 5-deazaFMN
   cofactors: Mg2+; Mn2+; NADH; NADPH; Riboflavin-5-phosphate
567. Isopentenyl diphosphate + Geranyl diphosphate <-> Diphosphate + trans,trans-Farnesyl diphosphate
   dimethylallyltranstransferase (EC 2.5.1.1): Homo sapiens FDPS (P14324)
   (2E,6E)-farnesyl diphosphate synthase (EC 2.5.1.10): Abies grandis; Artemisia tridentata subsp. spiciformis FDS-1 (Q7XYS9), FDS-2 (Q7XYT0); Cucurbita sp.; Escherichia coli ispA (P22939); Geobacillus stearothermophilus Q08291; Rattus norvegicus Fdps (P05369); Saccharomyces cerevisiae BTS1 (Q12051)
   geranylgeranyl diphosphate synthase (EC 2.5.1.29): Thermococcus kodakaraensis
   activators (+): Mg2+; Mn2+
   cofactors: Mg2+
568. Dimethylallyl diphosphate + Isopentenyl diphosphate <-> Diphosphate + Geranyl diphosphate
   dimethylallyltranstransferase (EC 2.5.1.1): Abies grandis; Micrococcus luteus; Rattus norvegicus Fdps (P05369); Vitis vinifera
   (2E,6E)-farnesyl diphosphate synthase (EC 2.5.1.10): Artemisia tridentata subsp. spiciformis FDS-1 (Q7XYS9), FDS-2 (Q7XYT0); Escherichia coli ispA (P22939)
   geranylgeranyl diphosphate synthase (EC 2.5.1.29): Thermococcus kodakaraensis
   cofactors: Mg2+
569. 4 Isopentenyl diphosphate + trans,trans-Farnesyl diphosphate <-> 4 Diphosphate + All-trans-Heptaprenyl diphosphate
   heptaprenyl diphosphate synthase (EC 2.5.1.30): Bacillus subtilis hepS (P31112), hepT (P31114)
570. Heme <-> Heme O
571. Coenzyme A + 3-Hydroxy-3-methylglutaryl-CoA <-> H2O + Acetyl-CoA + Acetoacetyl-CoA
   hydroxymethylglutaryl-CoA synthase (EC 2.3.3.10): Enterococcus faecalis mvaS (Q9FD71); Gallus gallus HMGCS1 (P23228); Mus musculus Hmgcs2 (P54869)
   inhibitors (-): Acetyldithio-CoA
572. ATP + Oxaloacetate <-> Phosphoenolpyruvate + ADP + CO2
   phosphoenolpyruvate carboxykinase (ATP) (EC 4.1.1.49): Anaerobiospirillum succiniciproducens pckA (O09460); Escherichia coli pckA (P22259); Saccharomyces cerevisiae PCK1 (P10963); Trypanosoma cruzi PEPCK (P51058)
   activators (+): Ca2+
   inhibitors (-): 3-Mercaptopicolinic acid
   cofactors: Mg2+; Mn2+
573. GTP + Oxaloacetate <-> Phosphoenolpyruvate + CO2 + GDP
   phosphoenolpyruvate carboxykinase (GTP) (EC 4.1.1.32): Ascaris suum PEPCK (Q05893); Cavia porcellus; Gallus gallus PCK2 (P21642); Homo sapiens PCK1 (P35558); Mustela vison; Mycobacterium smegmatis pckG (Q9AGJ6); Rana catesbeiana; Rattus norvegicus Pck1 (P07379); Squalus acanthias; Sus scrofa
   phosphoenolpyruvate carboxykinase (ATP) (EC 4.1.1.49): Saccharomyces cerevisiae PCK1 (P10963)
   activators (+): 1,4-Dithiothreitol; Co2+; Fe2+; Mn2+; Urea; Zn2+
   inhibitors (-): Inosine-1-oxide 5'-diphosphate; K+; Na+
   cofactors: Co2+; Mg2+; Mn2+
574. Acetyl-CoA + Deacetylvindoline <-> Coenzyme A + Vindoline
   deacetylvindoline O-acetyltransferase (EC 2.3.1.107): Catharanthus roseus DAT (Q9ZTK5)
   inhibitors (-): Tabersonine
575. H+ + NADPH + Acetyl-CoA + 3 Malonyl-CoA <-> H2O + NADP+ + 4 Coenzyme A + 3 CO2 + 6-Methylsalicylate
576. H2O + Acetyl-CoA + 2,3,4,5-Tetrahydrodipicolinate <-> Coenzyme A + N-Acetyl-L-2-amino-6-oxopimelate
577. Acetyl-CoA + Taxa-4(20),11(12)-dien-5alpha-ol <-> Coenzyme A + Taxa-4(20),11(12)-dien-5alpha-yl acetate
578. 2 Acetyl-CoA <-> Coenzyme A + Acetoacetyl-CoA
   acetyl-CoA C-acetyltransferase (EC 2.3.1.9): Arabidopsis thaliana PED1 (Q56WD9); Candida tropicalis PACTA (Q12598); Clostridium acetobutylicum thlA (P45359); Enterococcus faecalis EF_1364 (Q835L3), mvaE (Q9FD70); Helianthus annuus; Homo sapiens ACAT1 (P24752); Rattus norvegicus Acat1 (P17764), Acat2 (Q5XI22); Rhizobium sp. (Cicer); Sus scrofa LCTHIO (Q9TUF6); Thermus thermophilus; Zoogloea ramigera
   acetyl-CoA C-acyltransferase (EC 2.3.1.16): Candida tropicalis P33290; Escherichia coli fadA (P21151), fadB (P21177); Helianthus annuus; Mycobacterium tuberculosis fadA5 (I6XHI4), fadA6 (I6XHJ3); Rattus norvegicus Acaa1b (P07871), Scp2 (P11915), Acaa2 (P13437), Acaa1a (P21775)
   [acyl-carrier-protein] S-acetyltransferase (EC 2.3.1.38): Streptomyces collinus
   activators (+): K+; KCl; NaCl
   cofactors: Mg2+
579. Acetyl-CoA + Minovincinine <-> Coenzyme A + Echitovenine
   Acyltransferases (EC 2.3.1): Catharanthus roseus TAT (A0A2K8FQU5), MAT (Q8GZU0)
580. Acetyl-CoA + 10-Deacetylbaccatin III <-> Coenzyme A + Baccatin III
581. Acetyl-CoA + N6-Hydroxy-L-lysine <-> Coenzyme A + N6-Acetyl-N6-hydroxy-L-lysine
582. Acetyl-CoA + 16-Epivellosimine <-> Coenzyme A + Vinorine
583. L-Serine + Acetyl-CoA <-> Coenzyme A + O-Acetyl-L-serine
   serine O-acetyltransferase (EC 2.3.1.30): Arabidopsis thaliana SAT3 (Q39218), SAT5 (Q42538), SAT1 (Q42588), SAT2 (Q8S895), SAT4 (Q8W2B8); Escherichia coli cysE (P0A9D4), cysE (P0A9D5), cysE (P0A9D6); Haemophilus influenzae cysE (P43886); Trypanosoma cruzi SAT (Q9BKB1)
   Acyltransferases (EC 2.3.1): Schizosaccharomyces pombe cys2 (Q10341)
   inhibitors (-): Cysteine; Glycine; L-Cysteine; S-Methyl-L-cysteine; desulfo-CoA
584. UDPglucose + Coniferyl alcohol <-> UDP + Coniferin
   coniferyl-alcohol glucosyltransferase (EC 2.4.1.111): Arabidopsis thaliana
585. UDPglucose + Vomilenine <-> UDP + Raucaffricine
586. UDPglucose + Kaempferol 3-O-glucoside <-> UDP + Kaempferol 3-O-beta-D-glucosyl-(1->2)-beta-D-glucoside
587. UDPglucose + (1,4-alpha-D-Glucosyl)n <-> UDP + (1,4-alpha-D-Glucosyl)n
   glycogen(starch) synthase (EC 2.4.1.11): Rattus norvegicus
588. UDPglucose + 2-Coumarate <-> UDP + trans-beta-D-Glucosyl-2-hydroxycinnamate
   phenol beta-glucosyltransferase (EC 2.4.1.35): Arabidopsis thaliana UGT71C1 (O82381)
589. alpha-D-Glucose 6-phosphate + UDPglucose <-> UDP + Trehalose 6-phosphate
590. NAD+ + UDPglucose <-> NADH + H+ + UDP-3-ketoglucose
591. UDPglucose + 4-Coumaryl alcohol <-> UDP + 4-Hydroxycinnamyl alcohol 4-D-glucoside
592. UDPglucose + Quercetin <-> UDP + Quercetin 3-O-glucoside
593. UDPglucose + Kaempferol 3-O-beta-D-glucosyl-(1->2)-beta-D-glucoside <-> UDP + Kaempferol 3-O-beta-D-glucosyl-(1->2)-beta-D-glucosyl-(1->2)-beta-D-glucoside
594. UDPglucose + Pelargonidin <-> UDP + Pelargonidin 3-O-glucoside
595. D-Fructose + UDPglucose <-> UDP + Sucrose
   sucrose synthase (EC 2.4.1.13): Acer pseudoplatanus; Anabaena sp. Q9ZEV2; Daucus carota P49035; Hordeum vulgare SS1 (P31922); Oryza sativa SUS1 (P31924); Phaseolus aureus SS1 (Q01390); Pyrus pyrifolia PypSUS1 (Q9FRX3); Solanum tuberosum P10691; Vigna radiata SS1 (Q01390)
   sucrose-phosphate synthase (EC 2.4.1.14): Pisum sativum SUS2 (O24301), sus (O24302), sus3 (Q9AVR8)
   activators (+): Mg2+; Mn2+
   inhibitors (-): Cu2+; Glucose
596. UDPglucose + Quercetin 3-O-glucoside <-> UDP + Quercetin 3-O-beta-D-glucosyl-(1->2)-beta-D-glucoside
597. UDPglucose + (S)-4-Hydroxymandelonitrile <-> UDP + Dhurrin
598. H2O + UDPglucose <-> UMP + D-Glucose 1-phosphate
   nucleoside-triphosphate diphosphatase (EC 3.6.1.9): Hordeum vulgare sagppase (Q9AVV7); Rattus norvegicus Enpp3 (P97675)
   UDP-sugar diphosphatase (EC 3.6.1.45): Sus scrofa
599. Amylose + UDPglucose <-> UDP + Amylose
600. UDPglucose + Kaempferol <-> UDP + Kaempferol 3-O-glucoside
601. D-Fructose 6-phosphate + UDPglucose <-> UDP + Sucrose 6-phosphate
602. UDP-D-glucose + Kaempferol 3-O-beta-D-glucosyl-(1->2)-beta-D-glucoside <-> UDP + Kaempferol 3-O-beta-D-glucosyl-(1->2)-beta-D-glucosyl-(1->2)-beta-D-glucoside
603. UDP-D-glucose + Vomilenine <-> UDP + Raucaffricine
604. UDP-D-glucose + D-Fructose <-> UDP + Sucrose
   sucrose synthase (EC 2.4.1.13): Hordeum vulgare SS2 (P31923); Saccharum hybrid; Saccharum officinarum Q9LKR0; Solanum lycopersicum P49037; Solanum tuberosum P10691, sus4 (Q7Y078)
   inhibitors (-): D-Fructose; UDP-D-glucose
605. UDP-D-glucose + Coniferyl alcohol <-> UDP + Coniferin
606. UDP-D-glucose + 4-Coumaryl alcohol <-> UDP + 4-Hydroxycinnamyl alcohol 4-D-glucoside
607. UDP-D-glucose + Quercetin <-> UDP + Quercetin 3-O-glucoside
   Hexosyltransferases (EC 2.4.1): Medicago truncatula UGT78G1 (A6XNC6)
608. alpha-D-Glucose 6-phosphate + UDP-D-glucose <-> UDP + Trehalose 6-phosphate
609. UDP-D-glucose + Kaempferol <-> UDP + Kaempferol 3-O-glucoside
   Hexosyltransferases (EC 2.4.1): Medicago truncatula UGT78G1 (A6XNC6)
610. NAD+ + UDP-D-glucose <-> NADH + H+ + UDP-3-ketoglucose
611. UDP-D-glucose + D-Fructose 6-phosphate <-> UDP + Sucrose 6-phosphate
   sucrose-phosphate synthase (EC 2.4.1.14): Saccharum officinarum
   inhibitors (-): Phosphate
612. UDP-D-glucose + 2-Coumarate <-> UDP + trans-beta-D-Glucosyl-2-hydroxycinnamate
613. UDP-D-glucose + Kaempferol 3-O-glucoside <-> UDP + Kaempferol 3-O-beta-D-glucosyl-(1->2)-beta-D-glucoside
614. H2O + UDP-D-glucose <-> alpha-D-Glucose 1-phosphate + UMP
615. UDP-D-glucose + Pelargonidin <-> UDP + Pelargonidin 3-O-glucoside
   Hexosyltransferases (EC 2.4.1): Medicago truncatula UGT78G1 (A6XNC6)
616. UDP-D-glucose + Amylose <-> UDP + Amylose
617. UDP-D-glucose + (S)-4-Hydroxymandelonitrile <-> UDP + Dhurrin
618. UDP-D-glucose + Quercetin 3-O-glucoside <-> UDP + Quercetin 3-O-beta-D-glucosyl-(1->2)-beta-D-glucoside
619. O2 + 9-cis-Violaxanthin <-> Xanthoxin + C25-Epoxy-apo-aldehyde
620. Neoxanthin <-> 9'-cis-Neoxanthin
621. H2O + Phosphoribosyl-AMP <-> 5-(5-Phospho-D-ribosylaminoformimino)-1-(5-phosphoribosyl)-imidazole-4-carboxamide
622. ATP + Coenzyme A + Ferulate <-> Diphosphate + AMP + Feruloyl-CoA
   4-coumarate---CoA ligase (EC 6.2.1.12): Arabidopsis thaliana 4CL1 (Q42524), 4CL4 (Q9LU36), 4CL2 (Q9S725), 4CL3 (Q9S777); Petroselinum crispum
623. H+ + NADPH + O2 + Ferulate <-> H2O + NADP+ + 5-Hydroxyferulate
624. Acyl-CoA + 2-Acyl-sn-glycerol 3-phosphate <-> Coenzyme A + 1,2-Diacyl-sn-glycerol 3-phosphate
625. beta-D-Glucose + (Phosphate)n <-> beta-D-Glucose 6-phosphate + (Phosphate)n
626. ATP + beta-D-Glucose <-> ADP + beta-D-Glucose 6-phosphate
   glucokinase (EC 2.7.1.2): Rattus norvegicus
627. alpha-D-Glucose 6-phosphate <-> beta-D-Fructose 6-phosphate
   glucose-6-phosphate isomerase (EC 5.3.1.9): Rattus norvegicus; Saccharomyces cerevisiae
628. alpha-D-Glucose 6-phosphate <-> beta-D-Glucose 6-phosphate
   glucose-6-phosphate 1-epimerase (EC 5.1.3.15): Saccharomyces cerevisiae PGI1 (P12709)
   enzyme (EC ): Saccharomyces cerevisiae
629. NAD+ + Glycine + 5,6,7,8-Tetrahydrofolate <-> NADH + H+ + CO2 + NH3 + 5,10-Methylenetetrahydrofolate
   aminomethyltransferase (EC 1.4.4.2 1.8.1.4 2.1.2.10): Canis familiaris DLD (P49819), AMT (Q9TSZ7); Homo sapiens DLD (P09622), GLDC (P23378), GCSH (P23434), AMT (P48728); Oryctolagus cuniculus GCSH (Q9N121); Rattus norvegicus Gcsh (Q5I0P2), Amt (Q5XI85), Dld (Q6P6R2)
   aminomethyltransferase (EC 2.1.2.10): Pisum sativum
   dihydrolipoyl dehydrogenase (EC 1.4.4.2 2.1.2.10 1.8.1.4): Pisum sativum GDCSH (P16048), GDCSP (P26969), LPD (P31023), GDCST (P49364)
   cofactors: H protein
630. 1-(5'-Phosphoribosyl)-5-formamido-4-imidazolecarboxamide <-> H2O + IMP
   IMP cyclohydrolase (EC 3.5.4.10): Homo sapiens ATIC (P31939)
631. Glycine + Succinyl-CoA <-> Coenzyme A + CO2 + 5-Aminolevulinate
632. Phosphoenolpyruvate <-> 3-Phosphonopyruvate
633. Phosphoenolpyruvate + H2O + Iminoerythrose 4-phosphate <-> Phosphate + AminoDAHP
634. Phosphoenolpyruvate + H2O + D-Erythrose 4-phosphate <-> Phosphate + 2-Dehydro-3-deoxy-D-arabino-heptonate 7-phosphate
   3-deoxy-7-phosphoheptulonate synthase (EC 2.5.1.54): Escherichia coli aroG (P0AB91); Mycobacterium tuberculosis aroG (O53512); Pyrococcus furiosus; Vigna radiata
   3-deoxy-8-phosphooctulonate synthase (EC 2.5.1.55): Escherichia coli kdsA (P0A715)
   activators (+): Mn2+
   inhibitors (-): Caffeate; L-Arogenate; Prephenate
   cofactors: Co2+; Cu2+; Mn2+; Zn2+
635. H2O + Geranyl diphosphate <-> Diphosphate + Geraniol
   geranyl diphosphate diphosphatase (EC 3.1.7.11): Ocimum basilicum GES (Q6USK1)
   cofactors: Mn2+
636. H2O + Geranyl diphosphate <-> Diphosphate + (-)-endo-Fenchol
637. H2O + Geranyl diphosphate <-> Diphosphate + Sabinene hydrate
638. Geranyl diphosphate <-> Diphosphate + (-)-Limonene
   (4S)-limonene synthase (EC 4.2.3.16): Mentha spicata Q40322
   cofactors: Mg2+
639. Geranyl diphosphate <-> Diphosphate + (-)-alpha-Pinene
640. Geranyl diphosphate <-> Diphosphate + (-)-beta-Pinene
641. Geranyl diphosphate <-> Diphosphate + (+)-Limonene
   (R)-limonene synthase (EC 4.2.3.20): Citrus sinensis A0A1C9J6A7
   inhibitors (-): 2-Fluorogeranyl diphosphate; 2-Fluoroneryl diphosphate
   cofactors: Mg2+; Mn2+
642. Geranyl diphosphate <-> Diphosphate + Myrcene
643. H2O + Geranyl diphosphate <-> Diphosphate + (+)-Linalool
   (3S,6E)-nerolidol synthase (EC 4.2.3.48): Fragaria ananassa P0CV94
   S-linalool synthase (EC 4.2.3.25): Zea mays TPS2 (Q29VN2)
644. 4-Hydroxybenzoate + Geranyl diphosphate <-> Diphosphate + 3-Geranyl-4-hydroxybenzoate
   4-hydroxybenzoate geranyltransferase (EC 2.5.1.93): Lithospermum erythrorhizon PGT-2 (Q8W404), PGT-1 (Q8W405)
   cofactors: Mg2+
645. H2O + Geranyl diphosphate <-> Diphosphate + (-)-Linalool
   R-linalool synthase (EC 4.2.3.26): Artemisia annua QH1 (Q9SPN0)
   cofactors: Mg2+
646. Geranyl diphosphate <-> (-)-alpha-Terpineol
647. Limonene-1,2-diol <-> (1S,4R)-1-Hydroxy-2-oxolimonene
648. (4R,7R)-4-Isopropenyl-7-methyl-2-oxo-oxepanone <-> (3R)-6-Hydroxy-3-isopropenyl-heptanoate
649. L-Serine + Glyoxylate <-> Glycine + 3-Hydroxypyruvate
   serine---glyoxylate transaminase (EC 2.6.1.45): Arabidopsis thaliana AGT1 (Q56YA5); Hyphomicrobium methylovorum sgaA (O08374)
   cofactors: Pyridoxal phosphate
650. Oxalosuccinate <-> CO2 + 2-Oxoglutarate
   isocitrate dehydrogenase (NADP+) (EC 1.1.1.42): Escherichia coli icd (P08200)
651. D-Glyceraldehyde 3-phosphate + L-Arginine <-> Phosphate + L-N2-(2-Carboxyethyl)arginine
652. D-Glyceraldehyde 3-phosphate + D-Sedoheptulose 7-phosphate <-> D-Ribose 5-phosphate + D-Xylulose 5-phosphate
   transketolase (EC 2.2.1.1): Escherichia coli tktA (P27302); Homo sapiens TKT (P29401), TKTL1 (P51854); Mycobacterium tuberculosis tkt (P9WG25); Rattus norvegicus Tkt (P50137)
   inhibitors (-): D-Arabinose 5-phosphate
   cofactors: Mg2+; Thiamine diphosphate
653. beta-D-Fructose 6-phosphate + D-Glyceraldehyde 3-phosphate <-> D-Xylulose 5-phosphate + D-Erythrose 4-phosphate
654. D-Glyceraldehyde 3-phosphate + Phosphate + NAD+ <-> NADH + H+ + 3-Phospho-D-glyceroyl phosphate
   glyceraldehyde-3-phosphate dehydrogenase (phosphorylating) (EC 1.2.1.12): Entamoeba histolytica EHI_008200;EHI_167320;EHI_187020 (C4LVR9); Geobacillus stearothermophilus gap (P00362); Homo sapiens GAPDH (P04406); Jaculus orientalis P80534; Lactococcus lactis subsp. cremoris; Lactococcus lactis subsp. lactis; Mus musculus Gapdh (P16858); Oncorhynchus mykiss gapdh (O42259); Oryctolagus cuniculus GAPDH (P46406); Oryza sativa GAPC1 (Q0J8A4); Plasmodium falciparum; Rattus norvegicus Gapdh (P04797); Saccharomyces cerevisiae TDH2 (P00358), TDH3 (P00359), TDH1 (P00360); Spinacia oleracea; Streptococcus mutans gapC (Q8DVV3); Streptomyces arenae; Ustilago maydis GAPD (P09317); Zymomonas mobilis gap (P09316)
   glyceraldehyde-3-phosphate dehydrogenase (NAD(P)+) (phosphorylating) (EC 1.2.1.59): Bacillus subtilis gapB (O34425); Methanothermus fervidus gap (P10618); Synechocystis sp.
   glyceraldehyde-3-phosphate dehydrogenase (NADP+) (phosphorylating) (EC 1.2.1.13): Spinacia oleracea GAPB (P12860), GAPA (P19866)
   activators (+): Mg2+
   inhibitors (-): ADP; ADPribose; AMP; ATP; Phosphocreatine
655. D-Glyceraldehyde 3-phosphate <-> Glycerone phosphate
   triose-phosphate isomerase (EC 5.3.1.1): Clostridium perfringens tpiA (Q8XKU1); Deinococcus radiodurans tpiA (Q9RUP5); Entamoeba histolytica TPI (O02611); Equus caballus; Escherichia coli tpiA (P0A858); Gallus gallus TPI1 (P00940); Gemmata obscuriglobus A0A0M3KL18; Helicobacter pylori tpiA (P56076); Homo sapiens TPI1 (P60174); Mus musculus Tpi1 (P17751); Nostoc punctiforme tpiA (B2JA20); Oryctolagus cuniculus TPI1 (P00939); Oryza sativa TPI (P48494); Plasmodium falciparum TPI (Q07412); Rattus norvegicus Tpi1 (P48500); Saccharomyces cerevisiae TPI1 (P00942); Streptomyces coelicolor tpiA (Q9Z520); Sulfolobus solfataricus tpiA (Q97VM8); Trypanosoma P04789, P52270; Trypanosoma brucei brucei P04789; Trypanosoma cruzi P52270; Ustilago maydis UMAG_03299 (A0A0D1DYK6)
   activators (+): Mg2+
   inhibitors (-): 2-Phosphoglycolate; ADP; AMP; ATP; Arsenate; Glycerate 3-phosphate; Phosphoenolpyruvate; Phosphoglycolohydroxamate; sn-Glycerol 3-phosphate
656. ATP + Coenzyme A + Sinapate <-> Diphosphate + AMP + Sinapoyl-CoA
   4-coumarate---CoA ligase (EC 6.2.1.12): Arabidopsis thaliana 4CL4 (Q9LU36)
   Acid--thiol ligases (EC 6.2.1): Arabidopsis thaliana 4CLL4 (P0C5B6)
657. L-Serine + (3-Indolyl)-glycerol phosphate <-> D-Glyceraldehyde 3-phosphate + H2O + L-Tryptophan
   tryptophan synthase (EC 4.2.1.20): Escherichia coli trpA (P0A877), trpB (P0A879)
658. L-Serine + Sulfide <-> H2O + L-Cysteine
   cystathionine beta-synthase (EC 4.2.1.22): Aeropyrum pernix; Trypanosoma cruzi CBS5 (Q9BH24), CBS6 (Q9BKB2)
659. L-Serine + L-Homocysteine <-> H2O + L-Cystathionine
   cystathionine beta-synthase (EC 4.2.1.22): Aeropyrum pernix; Homo sapiens CBS (P35520); Rattus norvegicus; Saccharomyces cerevisiae
   activators (+): S-Adenosyl-L-methionine
   cofactors: Pyridoxal phosphate
660. L-Serine + Indole <-> H2O + L-Tryptophan
   tryptophan synthase (EC 4.2.1.20): Escherichia coli trpA (P0A877), trpB (P0A879); Thermotoga maritima
661. L-Serine <-> Pyruvate + NH3
   diaminopropionate ammonia-lyase (EC 4.3.1.15): Escherichia coli ygeX (P66899); Salmonella typhimurium dpaL (P40817)
   L-serine ammonia-lyase (EC 4.3.1.17): Delftia sp. dthadh (B2DFG5); Escherichia coli tdcB (P0AGF6); Homo sapiens SDS (P20132), SDSL (Q96GA7); Rattus norvegicus Sds (P09367); Schizosaccharomyces pombe sry1 (O59791)
   tryptophanase (EC 4.1.99.1): Proteus vulgaris tnaA (P28796)
   threonine synthase (EC 4.2.3.1): Escherichia coli thrC (P00934)
   activators (+): AMP; Reduced glutathione
   cofactors: Pyridoxal phosphate
662. L-Serine + (3-Indolyl)-glycerol phosphate <-> H2O + L-Tryptophan + Glyceraldehyde 3-phosphate
   tryptophan synthase (EC 4.2.1.20): Thermotoga maritima
663. beta-D-Fructose 6-phosphate + ATP <-> beta-D-Fructose 1,6-bisphosphate + ADP
   6-phosphofructokinase (EC 2.7.1.11): Rattus norvegicus Pfkm (P47858); Saccharomyces cerevisiae; Trypanosoma cruzi pfk (Q4E657)
   activators (+): AMP; beta-D-Fructose 2,6-bisphosphate
   cofactors: Mg2+
664. beta-D-Fructose 6-phosphate + Diphosphate <-> beta-D-Fructose 1,6-bisphosphate + Phosphate
   diphosphate---fructose-6-phosphate 1-phosphotransferase (EC 2.7.1.90): Thermoproteus tenax pfp (G4RK16)
   cofactors: Mg2+
665. GTP + D-Mannose 1-phosphate <-> Diphosphate + GDP-D-mannose
   mannose-1-phosphate guanylyltransferase (EC 2.7.7.13): Bos taurus GMPPB (Q2YDJ9); Pseudomonas aeruginosa algA (P07874); Sus scrofa GMPPB (P0C5I2)
   cofactors: Mg2+
666. GTP + D-Mannose 1-phosphate <-> Diphosphate + GDPmannose
   mannose-1-phosphate guanylyltransferase (EC 2.7.7.13): Pseudomonas aeruginosa algA (P07874); Sus scrofa GMPPB (P0C5I2)
   inhibitors (-): D-Glucose 1-phosphate; GDP; GDPglucose; GMP
667. 3-(4-Hydroxyphenyl)pyruvate <-> CO2 + 4-Hydroxyphenylacetaldehyde
668. Dimethylallyl diphosphate + 3-(4-Hydroxyphenyl)pyruvate <-> Diphosphate + 3-Dimethylallyl-4-hydroxyphenylpyruvate
669. 3-Phospho-D-glycerate <-> 2-Phospho-D-glycerate
   phosphoglycerate mutase (2,3-diphosphoglycerate-dependent) (EC 5.4.2.11): Escherichia coli gpmA (P62707); Gallus gallus; Mus musculus; Oryctolagus cuniculus; Saccharomyces cerevisiae GPM1 (P00950); Schizosaccharomyces pombe gpm1 (P36623); Sus scrofa; Thermoplasma acidophilum Ta1347 (Q9HIJ2); Zymomonas mobilis gpmA (P30798)
   phosphoglycerate mutase (2,3-diphosphoglycerate-independent) (EC 5.4.2.12): Archaeoglobus fulgidus apgM1 (O28523); Bacillus subtilis; Brugia malayi; Caenorhabditis elegans; Escherichia coli gpmI (P37689); Geobacillus stearothermophilus; Onchocerca volvulus; Plasmodium falciparum; Triticum aestivum; Trypanosoma brucei PGAM (Q9NG18); Ustilago maydis UMAG_05339 (A0A0D1CH83); Zea mays P30792
   activators (+): 2,3-Bisphospho-D-glycerate; 2,3-Bisphosphoglycerate; Mn2+
   inhibitors (-): Vanadate
   cofactors: 2,3-Bisphospho-D-glycerate; 2,3-Bisphosphoglycerate
670. ATP + 3-Phospho-D-glycerate <-> ADP + 3-Phospho-D-glyceroyl phosphate
   phosphoglycerate kinase (EC 2.7.2.3): Abramis brama; Acidovorax facilis; Beta vulgaris; Bos taurus PGK1 (Q3T0P6); Columba livia; Dromaius novae-hollandiae; Entamoeba histolytica EHI_188180 (C4M192); Equus caballus PGK1 (P00559); Escherichia coli pgk (P0A799); Gallus gallus PGK (P51903); Homo sapiens PGK1 (P00558); Lutjanus campechanus; Macropus fuliginosus; Macropus giganteus; Methanothermus fervidus pgk (P20971); Mus musculus Pgk2 (P09041), Pgk1 (P09411); Nitrosolobus multiformis; Nitrosolobus sp.; Nitrosospira sp. cbbK (Q4JDH2), Q4JDH3; Nitrosovibrio sp. cbbK (Q4JDG9), cbbK (Q4JDH0), cbbK (Q4JDH1); Oncorhynchus mykiss; Oryctolagus cuniculus; Ovis aries; Plasmodium falciparum; Pseudocheirus peregrinus; Pyrococcus woesei pgk (P61884); Rattus norvegicus Pgk1 (P16617); Saccharomyces cerevisiae PGK1 (P00560); Salmo trutta; Spinacia oleracea P29409; Sulfolobus solfataricus pgk (P50317); Sus scrofa PGK1 (Q7SIB7); Thermotoga maritima pgk/tpi (P36204); Thylogale billardieri; Trichosurus vulpecula; Turbatrix aceti; Vombatus ursinus; Zymomonas mobilis pgk (P09404)
   phosphoglycerate kinase (GTP) (EC 2.7.2.10): Entamoeba histolytica
   activators (+): Mg2+; Phosphate; Sulfate
   inhibitors (-): 2,3-Bisphosphoglycerate; 2-(p-Sulphophenylazo)-1,8-dihydroxy-3,6,-naphthalene disulphonic acid; AMP; Adenosine; Chloroquine; Hexametaphosphate; Hydroxyethylidene bisphosphonic acid; Iodoacetic acid; Mg2+; Phenylglyoxal; Phosphate; Sulfate
   cofactors: Mg2+
671. NAD+ + 3-Phospho-D-glycerate <-> NADH + H+ + 3-Phosphohydroxypyruvate
   phosphoglycerate dehydrogenase (EC 1.1.1.95): Arabidopsis thaliana PGDH2 (O04130), PGDH1 (O49485), PGDH3 (Q9LT69); Escherichia coli serA (P0A9T0); Homo sapiens PHGDH (O43175)
672. NADH + H+ + 3-Hydroxypyruvate <-> NAD+ + Glycerate
   Acting on the CH-OH group of donors (EC 1.1): Enterococcus faecalis
   L-lactate dehydrogenase (EC 1.1.1.27): Homo sapiens; Plasmodium falciparum; Toxoplasma gondii
   hydroxypyruvate reductase (EC 1.1.1.81): Blautia hydrogenotrophica hpr (C0CMQ8); Bos taurus; Hyphomicrobium methylovorum Q59463
   D-lactate dehydrogenase (EC 1.1.1.28): Lactobacillus pentosus P26298; Lactobacillus plantarum
   glyoxylate reductase (EC 1.1.1.26): Thermococcus litoralis gyaR (Q9C4M5)
   glycerate dehydrogenase (EC 1.1.1.29): Spinacia oleracea; Zea mays
   L-serine 3-dehydrogenase (NAD+) (EC 1.1.1.387): Pseudomonas aeruginosa
   inhibitors (-): Dihydroxyfumarate
673. 2-Phospho-D-glycerate <-> Phosphoenolpyruvate + H2O
   phosphopyruvate hydratase (EC 4.2.1.11): Actinomyces naeslundii; Bacillus megaterium; Bacillus subtilis eno (P37869); Bos taurus ENO3 (Q3ZC09), ENO1 (Q9XSJ4); Busycon canaliculatum; Canis familiaris Q28226; Entamoeba histolytica ENO (P51555); Escherichia coli eno (P0A6P9); Glycine max Q6RIB7; Homo sapiens ENO1 (P06733), ENO2 (P09104), ENO3 (P13929); Ilyanassa obsoleta; Lactobacillus rhamnosus; Leuconostoc mesenteroides enolA (Q1ET73); Littorina littorea; Macaca mulatta; Mercenaria mercenaria; Mus musculus Eno1 (P17182), Eno2 (P17183); Mytilus edulis; Nucella lapillus; Oncorhynchus keta; Oncorhynchus kisutch; Oryctolagus cuniculus ENO3 (P25704); Planorbis corneus; Plasmodium falciparum ENO (Q27727), ENO (Q8IJN7); Pyrococcus furiosus eno (Q8U477); Rattus norvegicus Eno1 (P04764); Ricinus communis P42896; Saccharomyces cerevisiae ENO1 (P00924), ENO2 (P00925), ERR2 (P0CX11), ERR3 (P42222); Spinacia oleracea eno (Q9LEE0); Streptococcus mutans eno (Q8DTS9); Streptococcus pneumoniae eno (Q97QS2); Streptococcus pyogenes eno (Q5XD01); Streptococcus ratti; Streptococcus salivarius; Streptococcus sanguis A0A024F8D9; Sus scrofa ENO3 (Q1KYT0); Toxoplasma gondii ENO2 (Q9BPL7), ENO1 (Q9UAE6); Trachemys scripta Q9W7L1; Trypanosoma brucei Tb10.70.4740 (Q38BV6); Ustilago maydis UMAG_03356 (A0A0D1E2E4); Xenopus laevis eno1 (P08734); Zymomonas mobilis eno (P33675)
   activators (+): ADP; AMP; Cd2+; Cu2+; Mg2+; Mn2+; Potassium bromide; Zn2+
   inhibitors (-): (E)-Phosphoenol-2-ketobutyrate; (Z)-Phosphoenol-2-ketobutyrate; 1-Hydroxycyclopropane carboxylic acid; 2-Phospho 3-butynoate; 2-Phospho 3-chloro 3-butenoate; 2-Phosphoglycolate; 3-Aminoenolpyruvate 2-phosphate; 3-Chloro 2-phospholactate; ATP; Ca2+; Cd2+; Citrate; Co2+; Cu2+; D-Phospholactate; D-Tartronate semialdehyde phosphate; Diphosphate; Disodium fluorophosphate; F-; I-; Isocitrate; L-Phospholactate; Li+; Mg2+; Mn2+; Na+; NaCl; Ni2+; Nitrate; Perchlorate; Phosphate; Thiocyanate; Zn2+
   cofactors: Co2+; Mg2+; Mn2+; Ni2+; Zn2+
674. 34a-Deoxy-rifamycin W <-> Rifamycin W
675. Hygrine <-> Tropinone
676. 7,8-Didehydro-4,5-epoxy-3-methoxy-17-methoxy-(5_)-morphinan-6-one <-> Neopinone
677. H2O + D-Glucono-1,5-lactone <-> D-Gluconate
678. H+ + NADPH + O2 + ent-7alpha-Hydroxykaur-16-en-19-oic acid <-> H2O + NADP+ + 6beta,7beta-Dihydroxykaurenoic acid
679. H+ + NADPH + O2 + ent-7alpha-Hydroxykaur-16-en-19-oic acid <-> 2 H2O + NADP+ + Gibberellin A12 aldehyde
680. Pulegone <-> (-)-Menthone
681. Pulegone <-> (+)-Isomenthone
682. ATP + (R)-5-Phosphomevalonate <-> ADP + (R)-5-Diphosphomevalonate
   phosphomevalonate kinase (EC 2.7.4.2): Arachis hypogaea; Enterococcus faecalis EF_0902 (Q837E1); Hevea brasiliensis; Homo sapiens PMVK (Q15126); Sulfolobus solfataricus SSO2988 (Q97UL6)
683. L-Ornithine <-> L-Proline + NH3
   ornithine cyclodeaminase (EC 4.3.1.12): Agrobacterium tumefaciens ocd (P09773)
   activators (+): L-Arginine
   cofactors: NAD+
684. L-Ornithine <-> CO2 + Putrescine
   ornithine decarboxylase (EC 4.1.1.17): Aquifex aeolicus speC (O66940); Bartonella henselae BH12730 (A0A0R4J8C9); Giardia lamblia GL50803_0094582 (A8BFD3); Homo sapiens ODC1 (P11926); Lactobacillus sp. odcI (P43099); Leishmania donovani P27116; Mammalia; Methanosarcina mazei MM_3185 (Q8PS97); Mus musculus Odc1 (P00860), P07805; Neurospora crassa spe-1 (P27121); Nicotiana glutinosa ODC (Q9FPK5); Nitrosomonas europaea speC (Q82VZ0); Panagrellus redivivus ODC (P49725); Paramecium bursaria chlorella virus 1 A207R (Q84527); Physarum polycephalum; Pseudomonas aeruginosa speC (Q9HVQ3); Rattus norvegicus Odc1 (P09057); Selenomonas ruminantium ldc (O50657); Thermotoga maritima TM_1873 (Q9X2I6); Trichomonas vaginalis; Trypanosoma brucei Odc1 (P00860), P07805; Trypanosoma brucei brucei P07805; Vibrio vulnificus A0A3Q0KZG4
   diaminobutyrate decarboxylase (EC 4.1.1.86): Vibrio cholerae
   arginine decarboxylase (EC 4.1.1.19): Rattus norvegicus
   activators (+): GTP
   inhibitors (-): D-Difluoromethylornithine; Difluoromethylornithine; Eflornithine; L-Difluoromethylornithine; alpha-Difluoromethyllysine; alpha-Hydrazino-ornithine; alpha-Methylornithine
   cofactors: N-Methyl-pyridoxal-5'-phosphate; Pyridoxal phosphate
685. L-Ornithine <-> D-Ornithine
   ornithine racemase (EC 5.1.1.12): Thermotoga maritima TM_1597 (Q9X1T3)
   cofactors: Pyridoxal phosphate
686. Phosphate + NADP+ + N-Acetyl-L-glutamate 5-semialdehyde <-> H+ + NADPH + N-Acetyl-L-glutamyl 5-phosphate
687. ATP + L-Aspartate + L-Citrulline <-> Diphosphate + AMP + N(omega)-(L-Arginino)succinate
   argininosuccinate synthase (EC 6.3.4.5): Bos taurus ASS1 (P14568); Homo sapiens ASS1 (P00966); Rattus norvegicus; Sus scrofa
   inhibitors (-): ADP
688. 3 Malonyl-CoA <-> H2O + 3,5-Dihydroxyphenylacetyl-CoA
689. H+ + NADPH + 3 Malonyl-CoA + 4-Coumaroyl-CoA <-> H2O + NADP+ + 4 Coenzyme A + 3 CO2 + Isoliquiritigenin
690. H2O + Malonyl-CoA + (S)-1-Pyrroline-5-carboxylate <-> Coenzyme A + CO2 + (2S,5S)-5-Carboxymethylproline
   carboxymethylproline synthase (EC 2.3.1.226): Erwinia carotovora carB (Q9XB60)
691. 3 Malonyl-CoA + 4-Coumaroyl-CoA <-> 4 Coenzyme A + 4 CO2 + 3,4',5-Trihydroxystilbene
692. Malonyl-CoA + 4'''-Demalonylsalvianin <-> Coenzyme A + Salvianin
   pelargonidin 3-O-(6-caffeoylglucoside) 5-O-(6-O-malonylglucoside) 4'''-malonyltransferase (EC 2.3.1.214): Salvia splendens Q6TXD2
693. 3 Malonyl-CoA + 4-Coumaroyl-CoA <-> 4 Coenzyme A + 3 CO2 + Naringenin chalcone
   naringenin-chalcone synthase (EC 2.3.1.74): Avena sativa; Humulus lupulus CHIL2 (A0A2U7XUE3), chs_H1 (Q9FEY5); Medicago sativa CHS2 (P30074); Sorbus aucuparia CHS (Q27Z06)
   inhibitors (-): Apigenin; N-Methylanthraniloyl-CoA; Naringenin
694. 5-carboxyamino-1-(5-phospho-D-ribosyl)imidazole <-> 1-(5-Phospho-D-ribosyl)-5-amino-4-imidazolecarboxylate
   5-(carboxyamino)imidazole ribonucleotide mutase (EC 5.4.99.18): Escherichia coli purE (P0AG18)
695. Lycopene <-> gamma-Carotene
696. H2O + Lycopene <-> 1-Hydroxylycopene
   carotenoid 1,2-hydratase (EC 4.2.1.131): Rhodobacter capsulatus crtC (P17058); Rubrivivax gelatinosus
697. Glutaryl-CoA + Acceptor <-> CO2 + Crotonoyl-CoA + Reduced acceptor
   glutaryl-CoA dehydrogenase (EC 1.3.8.6): Homo sapiens GCDH (Q92947)
698. Acceptor + (S)-Reticuline <-> Reduced acceptor + 1,2-Dehydroreticuline
699. L-Proline + Acceptor <-> Reduced acceptor + (S)-1-Pyrroline-5-carboxylate
700. Acceptor + Coproporphyrinogen I <-> 6 H+ + Reduced acceptor + Coproporphyrin I
701. Glycine + 2 Acceptor <-> CO2 + Cyanide + 2 Reduced acceptor
702. 4,6-Dideoxy-4-oxo-dTDP-D-glucose <-> dTDP-4-oxo-6-deoxy-D-allose
703. 4,6-Dideoxy-4-oxo-dTDP-D-glucose <-> dTDP-4-dehydro-beta-L-rhamnose
704. 4,6-Dideoxy-4-oxo-dTDP-D-glucose <-> 3,6-Dideoxy-3-oxo-dTDP-D-glucose
705. H2O + 2-Phosphoglycolate <-> Phosphate + Glycolate
   N-acylneuraminate-9-phosphatase (EC 3.1.3.29): Homo sapiens NANP (Q8TBE9)
   phosphoglycolate phosphatase (EC 3.1.3.18): Escherichia coli gph (P32662); Thermoplasma acidophilum Ta0175 (Q9HLQ2)
   cofactors: Mg2+
706. NADP+ + Prephenate <-> H+ + NADPH + CO2 + 3-(4-Hydroxyphenyl)pyruvate
   prephenate dehydrogenase (NADP+) (EC 1.3.1.13): Vigna radiata
   arogenate dehydrogenase (NADP+) (EC 1.3.1.78): Arabidopsis thaliana TYRAAT2 (Q9LMR3)
   inhibitors (-): p-Hydroxymercuribenzoate
707. NAD+ + Prephenate <-> NADH + H+ + CO2 + 3-(4-Hydroxyphenyl)pyruvate
   prephenate dehydrogenase (EC 1.3.1.12): Escherichia coli; Pseudomonas aeruginosa
   inhibitors (-): L-Tyrosine
708. Prephenate <-> H2O + CO2 + Phenylpyruvate
   prephenate dehydratase (EC 4.2.1.51): Amycolatopsis methanolica pheA (Q44104); Arabidopsis thaliana ADT6 (Q9SGD6); Corynebacterium glutamicum pheA (P10341); Escherichia coli pheA (P0A9J8); Methanocaldococcus jannaschii pheA (Q58054); Mycobacterium tuberculosis pheA (P9WIC3); Pseudomonas aeruginosa pheC (Q01269), pheA (Q9HZ67)
   arogenate dehydratase (EC 4.2.1.91): Pantoea agglomerans
   activators (+): Tyrosine
   inhibitors (-): L-Arogenate; L-Phenylalanine; Phenylalanine
709. ATP + L-Aspartate + NH3 <-> L-Asparagine + Diphosphate + AMP
710. L-Aspartate <-> CO2 + beta-Alanine
   aspartate 1-decarboxylase (EC 4.1.1.11): Escherichia coli panD (P0A790), panD (P0C7I4); Homo sapiens GADL1 (Q6ZQY3)
   inhibitors (-): 3-Hydroxyaspartic acid; D-Serine; L-Cysteate; L-Glutamate; L-Serine; Oxaloacetate; Succinate
   cofactors: Pyridoxal phosphate; Pyruvate
711. ATP + L-Aspartate <-> ADP + 4-Phospho-L-aspartate
   aspartate kinase (EC 2.7.2.4): Arabidopsis thaliana AK2 (O23653), AKHSDH2 (O81852), AK1 (Q9LYU8), AK3 (Q9S702), AKHSDH1 (Q9SA18); Daucus carota P37142; Escherichia coli thrA (P00561), lysC (P08660); Pseudomonas stutzeri ask (A4VFY3), lysC (A4VJB4); Saccharomyces cerevisiae HOM3 (P10869); Streptococcus mutans; Thermus thermophilus ask (P61489)
   activators (+): Alanine; Cysteine; Isoleucine; Leucine; Serine; Valine
   inhibitors (-): KCl; L-Lysine; L-Threonine; Leucine; Lysine; NaCl; S-Adenosyl-L-methionine; Threonine
712. ATP + L-Aspartate + 1-(5-Phospho-D-ribosyl)-5-amino-4-imidazolecarboxylate <-> ADP + Phosphate + 1-(5'-Phosphoribosyl)-5-amino-4-(N-succinocarboxamide)-imidazole
713. L-Tyrosine <-> NH3 + 4-Coumarate
   phenylalanine ammonia-lyase (EC 4.3.1.24): Arabidopsis thaliana PAL1 (P35510), PAL2 (P45724), PAL4 (Q9SS45); Petroselinum crispum; Rhodotorula glutinis PAL (Q2VMT1)
   tyrosine ammonia-lyase (EC 4.3.1.23): Arabidopsis thaliana PAL1 (P35510); Chondromyces crocatus cmdF (Q0VZ68); Cupriavidus metallidurans Rmet_0231 (Q1LRV9); Rhodobacter capsulatus; Rhodobacter sphaeroides hutH (Q3IWB0); Streptomyces globisporus Q8GMG0
   phenylalanine/tyrosine ammonia-lyase (EC 4.3.1.25): Zea mays PAL1 (Q8VXG7)
714. L-Tyrosine + 4-Hydroxyphenylglyoxylate <-> 3-(4-Hydroxyphenyl)pyruvate + L-4-Hydroxyphenylglycine
715. ATP + L-Tyrosine <-> Diphosphate + AMP + L-Tyrosyl-[pcp]
716. L-Tyrosine + O2 <-> H2O + L-Dopa
   monophenol monooxygenase (EC 1.14.18.1): Agaricus bisporus; Pholiota nameko tyr1 (A7BHQ9)
   inhibitors (-): Ergothioneine
717. H+ + L-Tyrosine + NADPH + O2 <-> H2O + NADP+ + N-Hydroxy-L-tyrosine
   tyrosine N-monooxygenase (EC 1.14.14.36): Sorghum bicolor CYP79A1 (Q43135)
718. H2O + L-Tyrosine + O2 <-> NH3 + H2O2 + 3-(4-Hydroxyphenyl)pyruvate
   L-amino-acid oxidase (EC 1.4.3.2): Bungarus fasciatus A8QL52; Daboia russelii G8XQX1, P0DI90, P86535; Naja kaouthia P0C2D4; Ophiophagus hannah
   cofactors: FAD